O1a-O2x:*-C1x:C8y-C8y; O1a-O2x:*-C1x:C8y-C8y
KEGG reaction class RC03518 (atom-type changes at the reaction centre, the different atoms and the matched atoms)

[Substrate-product pairs]
Sesamin / (+)-Demethylpiperitol
(+)-Demethylpiperitol / (+)-Didemethylpinoresinol

[Reactions]
Sesamin + Tetrahydrofolate <=> (+)-Demethylpiperitol + 5,10-Methylenetetrahydrofolate (R11955)
(+)-Demethylpiperitol + Tetrahydrofolate <=> (+)-Didemethylpinoresinol + 5,10-Methylenetetrahydrofolate (R11956)
